SOX2: pathway-derived functional interactions
Reactome functional interaction network. Organism: Homo sapiens.

- SOX2 acts on and is inhibited (-) by [activation, inhibition, same complex, shared input] SALL4.
- SOX2 acts on and is inhibited (-) by [activation, inhibition] NR6A1, OTX2.
- SOX2 inhibits (-) and is acted on by [activation, inhibition, same complex, same reaction, shared input] CTNNB1.
- SOX2 inhibits (-) and is acted on by [activation, inhibition, same complex, shared input] SMAD2, SMAD3, SMAD4.
- SOX2 inhibits (-) and is acted on by [activation, inhibition, same complex] FOXH1.
- SOX2 inhibits (-) and is acted on by [activation, inhibition, shared input] TBPL2.
- SOX2 inhibits (-) and is acted on by [activation, inhibition] CREB1, EDN1, EDN3, EDNRB, EOMES, LEF1, MITF, SOX10, TRIM33.
- SOX2 is acted on by [activation, same complex, shared input] NANOG, POU5F1.
- SOX2 is acted on by [activation] PAX3.
- SOX2 is functionally linked, without direction, to [same complex, same reaction, shared input] TFAP2A.
- SOX2 is functionally linked, without direction, to [same complex, shared input] FOXP1, KLF4, MECP2, MYB, PBX1, PRDM14, TFAP2C, ZSCAN10.
- SOX2 is functionally linked, without direction, to [same reaction] ALX3, BMP4, EPAS1, FGF4, FOXD3, NR5A1, POU3F1, WNT3A, ZEB2, ZIC3.